Protein sumoylation in Saccharomyces cerevisiae (strain ATCC 204508 / S288c) (Baker's yeast)

Class: Protein modification

Member: E3 SUMO-protein ligase MMS21, gene MMS21 (YEL019C), UniProt P38632, EC 2.3.2.-
  Location: Nucleus. Cytoplasm
  Function: Acts as an E3 ligase mediating SUMO/Smt3 attachment to SMC5 and YKU70. Acts in a DNA repair pathway for removal of UV-induced DNA damage that is distinct from classical nucleotide excision repair and in repair of ionizing radiation damage. Functions in homologous recombination repair of DNA double strand breaks and in recovery of stalled replication forks.
Member: E3 SUMO-protein ligase SIZ2, gene NFI1 (YOR156C), UniProt Q12216, EC 2.3.2.-
  Location: Nucleus
  Function: May act as an E3 ligase mediating SUMO/Smt3 attachment to septins. May be involved in chromosome maintenance.
Member: E3 SUMO-protein ligase SIZ1, gene SIZ1 (YDR409W), UniProt Q04195, EC 2.3.2.-
  Location: Cytoplasm. Nucleus. Bud neck
  Function: Acts as an E3 ligase mediating SUMO/Smt3 attachment to septins and PCNA. May be involved in chromosome maintenance.
Member: Ubiquitin-activating enzyme E1-like, gene UBA2 (YDR390C), UniProt P52488
  Location: Nucleus
  Function: The dimeric enzyme acts as a SMT3 E1 ligase. It mediates ATP-dependent activation of SMT3 and formation of a thioester with a conserved cysteine residue on AOS1.
Member: SUMO-conjugating enzyme UBC9, gene UBC9 (YDL064W), UniProt P50623, EC 2.3.2.-
  Location: Nucleus
  Function: E2 ubiquitin-like--protein ligase mediating SUMO/Smt3 attachment to septins and PCNA. Seems to be involved in degradation of S- (CLB5) and M-phase cyclins (CLB2).
